GPKOW (G-patch domain and KOW motifs)
Homo sapiens, PhosphoSitePlus regulatory sites

Protein type: RNA-binding
UniProt: Q92917

Modified sites with a known effect (2):
- S27 phosphorylation: SFGFTRTsARRRLAD | function: molecular association, regulation | other binding: RNA (disrupted) | note: regulates pre-mRNA processing | PMID 21880142
- T316 phosphorylation: GTASSRKtLWNQELY | function: molecular association, regulation | other binding: RNA (disrupted) | note: regulates pre-mRNA processing | PMID 21880142
